Beyond toxicity
Beyond toxicity. Irene García, et al. Plant Signal Behav. 2014;9:e27612. PMC4091212, F1

Figure 1. Cyanide and the plant immune response. Pathogen attack induces the biosynthesis of hormones, mainly jasmonic acid (JA) and ethylene (ET) in response to necrotrophic pathogens and salicylic acid (SA) in response to biotrophic pathogens, although biotrophes can also induce ET biosynthesis. In our model, cyanide, which is produced concomitantly to ethylene, enters mitochondria where it generates a direct and/or indirect a signal that stimulates the SA-dependent response pathway.
